Cdkn1a: innate immunity interactions
Curated in InnateDB. Organism: Mus musculus.

Cdkn1a interacts with Akt2 (physical association). coimmunoprecipitation, myoblast, myoblast cell line, PMID 16982699
Cdkn1a interacts with Cdk2 (physical association). coimmunoprecipitation, PMID 10348346; coimmunoprecipitation, myoblast, myoblast cell line, PMID 16982699; affinity chromatography technology, PMID 18729080; affinity chromatography technology, PMID 12970760; affinity chromatography technology, PMID 18356301; affinity chromatography technology, PMID 9488036; affinity chromatography technology, PMID 15155733
Cdkn1a interacts with N4BP2L2 (physical association; Cdkn1a dna). chromatin immunoprecipitation assay, fibroblast, embryonic fibroblast cell line, PMID 19506020
Complex of 3 interactors (physical association; Cdkn1a dna). chromatin immunoprecipitation assay, hepatoma cell line, PMID 14521963
ELANE interacts with Cdkn1a (physical association; Cdkn1a dna). chromatin immunoprecipitation assay, fibroblast, embryonic fibroblast cell line, PMID 19506020
GFI1 interacts with Cdkn1a (physical association; Cdkn1a dna). chromatin immunoprecipitation assay, fibroblast, embryonic fibroblast cell line, PMID 19506020
Jmjd5 interacts with Cdkn1a (physical association; Cdkn1a dna). chromatin immunoprecipitation assay, fibroblast, embryonic fibroblast cell line, PMID 26334721
Phosphorylation of Cdkn1a by AKT1 (phosphorylation reaction; AKT1 as enzyme, Cdkn1a as enzyme target). in-gel kinase assay, PMID 16982699
Trp53 interacts with Cdkn1a (physical association; Cdkn1a dna). unspecified method, PMID 11932750; chromatin immunoprecipitation assay, fibroblast, embryonic fibroblast cell line, PMID 26334721